gasdermin-E
KEGG ortholog K22146
Symbol: GSDME, DFNA5

[Pathways]
* Cytosolic DNA-sensing pathway (map04623)

[Diseases]
* Deafness, autosomal dominant (H00604)

[Functional classification]
* KEGG Orthology (KO) > Brite Hierarchies > Protein families: signaling and cellular processes > Transporters
* Transporters > Other transporters > Pores ion channels

[Genes in model organisms]
* Homo sapiens (human): GSDME
* Mus musculus (house mouse): Gsdme
* Rattus norvegicus (rat): Gsdme
* Danio rerio (zebrafish): gsdmeb

[Cross-references]
* TC: 1.C.123.1.5 1.C.123.1.9

[References]
* Op de Beeck K et al. The DFNA5 gene, responsible for hearing loss and involved in cancer, encodes a novel apoptosis-inducing protein. Eur J Hum Genet 19:965-73 (2011) doi:10.1038/ejhg.2011.63
